IFI44L: pathway-derived functional interactions
Reactome functional interaction network. Organism: Homo sapiens.

- IFI44L inhibits (-) [inhibition] CHUK, IKBKB, IKBKG.
- IFI44L is functionally linked, without direction, to [same complex, same reaction, shared input] FKBP5.